Enzyme: creatinine deaminase
EC 3.5.4.21
Class: Hydrolases > Acting on carbon-nitrogen bonds, other than peptide bonds > In cyclic amidines
Systematic name: creatinine iminohydrolase
Also called: creatinine hydrolase; creatinine desiminase

Reaction
  creatinine + H2O = N-methylhydantoin + NH3

Reactions in KEGG
  Creatinine + H2O <=> N-Methylhydantoin + Ammonia (R02922)

Substrates
  creatinine; H2O

Products
  N-methylhydantoin; NH3

Pathways
  Arginine and proline metabolism (map00330)
  Metabolic pathways (map01100)

Orthologs
  cytosine/creatinine deaminase (FCY1, K03365): budding yeast FCY1
  cytosine/creatinine deaminase (codA, K01485): E. coli codA

History
  EC 3.5.4.21 created 1972

References
  SZULMAJSTER J. Bacterial degradation of creatinine. II. Creatinine desimidase. Biochim Biophys Acta 30:154-63 (1958) PMID:13584408
